HYPOXIA AND PLACENTAL DEVELOPMENT
HYPOXIA AND PLACENTAL DEVELOPMENT. Michael J. Soares, et al. Birth Defects Res. ;109(17):1309-1329. PMC5743230, Figure 2

Homeostatic mechanisms guiding cellular adaptations are directed by the hypoxia inducible factor (HIF) signaling pathway. Upper panel) Under oxygen replete conditions PHDs hydroxylate HIF1A on prolyl residues, allowing VHL protein to ubiquitinate HIF1A resulting in proteosomal degradation of HIF1A. Under low oxygen conditions, HIF1A is stable and can dimerize with ARNT, recruit CBP/EP300, and bind to hypoxia/HIF response elements (HRE), inducing hypoxia responsive genes encoding proteins required for adaptations to hypoxia. Lower panel) Negative regulation of HIF transcriptional activity. FIH1 hydroxylates HIF1A on an asparagine residue, preventing HIF1A from interacting with CBP/EP300. CITED2 interacts with CBP/EP300, preventing CBP/EP300 from being recruited to the HIF1A/ARNT dimer complex. COMMD1 interacts with HIF1A, leading to proteolysis of HIF1A and disrupting dimerization of HIF1A with ARNT.

Candidate Homo sapiens genes, from OCR of the figure and alias matching: HIF1A, EP300, ARNT, VHL, PGK1, SLC2A1, EPO, COMMD1, CITED2, HIF1AN
